Glycolysis in Drosophila melanogaster (Fruit fly)

Class: Carbohydrate degradation

Sub-pathway: D-glyceraldehyde 3-phosphate and glycerone phosphate from D-glucose
Step 1 of 4: Hexokinase-2, gene Hex-T, UniProt Q9NFT7, EC 2.7.1.1
  a D-hexose + ATP => a D-hexose 6-phosphate + ADP + H(+) [RHEA:22740]
  D-mannose + ATP => D-mannose 6-phosphate + ADP + H(+) [RHEA:11028]
  D-fructose + ATP => D-fructose 6-phosphate + ADP + H(+) [RHEA:16125]
  D-glucose + ATP => D-glucose 6-phosphate + ADP + H(+) [RHEA:17825]
  Evidence for the pathway: by similarity
Step 2 of 4: Glucose-6-phosphate isomerase, gene Pgi, UniProt P52029, EC 5.3.1.9
  alpha-D-glucose 6-phosphate = beta-D-fructose 6-phosphate [RHEA:11816]
  Location: Cytoplasm
Step 3 of 4: ATP-dependent 6-phosphofructokinase, gene Pfk, UniProt P52034, EC 2.7.1.11
  beta-D-fructose 6-phosphate + ATP = beta-D-fructose 1,6-bisphosphate + ADP + H(+) [RHEA:16109]
  Cofactors: Mg(2+)
  Regulation: Allosterically activated by ADP, AMP, or fructose 2,6-bisphosphate, and allosterically inhibited by ATP or citrate.
  Location: Cytoplasm
  Evidence for the pathway: by sequence model
Step 4 of 4: Fructose-bisphosphate aldolase, gene Aldo, UniProt P07764, EC 4.1.2.13
  beta-D-fructose 1,6-bisphosphate = D-glyceraldehyde 3-phosphate + dihydroxyacetone phosphate [RHEA:14729] PMID:8537310
  beta-D-fructose 1-phosphate = D-glyceraldehyde + dihydroxyacetone phosphate [RHEA:30851] PMID:8537310
  Function: Catalyzes the reversible conversion of beta-D-fructose 1,6-bisphosphate (FBP) into two triose phosphate molecules and plays a key role in glycolysis and gluconeogenesis (PubMed:8537310). Protein acts on two substrates fructose 1,6-bisphosphate and fructose 1-phosphate (like other class I aldolases) (PubMed:8537310). May take part in developmental stage-specific or tissue-specific sugar-phosphate metabolisms (PubMed:8537310). Important for function of neurons and glia, probably by involvement in ATP production by glycolysis (PubMed:22882183). Essential in glial cells but not in neurons as neurons can use the citric acid cycle for their energy needs, and on lactate and alanine secreted into the hemolymph by glial cells to fuel it (PubMed:26235423).

Sub-pathway: D-glyceraldehyde 3-phosphate from glycerone phosphate
Step 1 of 1: Triosephosphate isomerase, gene Tpi, UniProt P29613, EC 5.3.1.1
  D-glyceraldehyde 3-phosphate = dihydroxyacetone phosphate [RHEA:18585]

Sub-pathway: pyruvate from D-glyceraldehyde 3-phosphate
Step 1 of 5: Glyceraldehyde-3-phosphate dehydrogenase 1, gene Gapdh1, UniProt P07486, EC 1.2.1.12
  D-glyceraldehyde 3-phosphate + phosphate + NAD(+) = (2R)-3-phospho-glyceroyl phosphate + NADH + H(+) [RHEA:10300]
  Location: Cytoplasm
Step 1 of 5: Glyceraldehyde-3-phosphate dehydrogenase 2, gene Gapdh2, UniProt P07487, EC 1.2.1.12
  D-glyceraldehyde 3-phosphate + phosphate + NAD(+) = (2R)-3-phospho-glyceroyl phosphate + NADH + H(+) [RHEA:10300]
  Location: Cytoplasm
Step 2 of 5: Phosphoglycerate kinase, gene Pgk, UniProt Q01604, EC 2.7.2.3
  (2R)-3-phosphoglycerate + ATP = (2R)-3-phospho-glyceroyl phosphate + ADP [RHEA:14801]
  Cofactors: Mg(2+)
  Location: Cytoplasm
  Function: Enzyme of the glycolytic pathway (Probable). Glycolysis is essential in glial cells but not in neurons; neurons rely on the citric acid cycle for their energy needs, and on lactate and alanine secreted into the hemolymph by glial cells to fuel it (PubMed:26235423).
Step 4 of 5: Enolase, gene Eno, UniProt P15007, EC 4.2.1.11
  (2R)-2-phosphoglycerate = phosphoenolpyruvate + H2O [RHEA:10164]
  Cofactors: Mg(2+)
  Location: Cytoplasm
  Function: Enzyme of the glycolytic pathway (Probable). Glycolysis is essential in glial cells but not in neurons; neurons rely on the citric acid cycle for their energy needs, and on lactate and alanine secreted into the hemolymph by glial cells to fuel it (PubMed:26235423).
Step 5 of 5: Pyruvate kinase, gene Pyk, UniProt O62619, EC 2.7.1.40
  pyruvate + ATP = phosphoenolpyruvate + ADP + H(+) [RHEA:18157]
  Cofactors: Mg(2+), K(+)
